00061 - Fatty acid biosynthesis in Parageobacillus thermoglucosidasius (part 2 of 2)
Subsystem of Parageobacillus thermoglucosidasius NCIMB 11955 genome-scale model (BioModels BIOMD0000001084), a genome-scale metabolic model of Parageobacillus thermoglucosidasius. It holds 169 reactions and 10 genes.

reaction | equation | compartment | EC | gene rule | PMID
EMAR150y: 2-Methyl-Tetradecanoyl-[acp]:NADp+ trans-2-oxidoreductase | NADPH + H+ + Trans-2-methyltetradec-2-enoyl-[acyl-carrier protein] → NADP+ + 2methyl-tetradecanoyl-ACP(anteiso-C15:0ACP) | cytosol | - | RTMO12345 | -
EMAR130y: 2-Methyl-Dodecanoyl-[acp]:NADp+ trans-2-oxidoreductase | NADPH + H+ + Trans-2-methyldodec-2-enoyl-[acyl-carrier protein] → NADP+ + 2methyl-dodecanoyl-ACP(anteiso-C13:0ACP) | cytosol | - | RTMO12345 | -
EMAR110y: 2-Methyl-Decanoyl-[acp]:NADp+ trans-2-oxidoreductase | NADPH + H+ + Trans-2-methyldec-2-enoyl-[acyl-carrier protein] → NADP+ + 2methyl-decanoyl-ACP(anteiso-C11:0ACP) | cytosol | - | RTMO12345 | -
EMAR90y: 2-Methyl-Octanoyl-[acp]:NADp+ trans-2-oxidoreductase | NADPH + H+ + Trans-2-methyloct-2-enoyl-[acyl-carrier protein] → NADP+ + 2methyl-octanoyl-ACP(anteiso-C9:0ACP) | cytosol | - | RTMO12345 | -
EMAR70y: 2-Methyl-Hexanoyl-[acp]:NADp+ trans-2-oxidoreductase | NADPH + H+ + Trans-2-methylhex-2-enoyl-[acyl-carrier protein] → NADP+ + 2methyl-hexanoyl-ACP(anteiso-C7:0ACP) | cytosol | - | RTMO12345 | -
3O3MAS70: 3-oxo3methylhexanoyl-[acyl-carrier-protein] synthase (iso-C7:0) | Malonyl-[acyl-carrier + H+ + 3-Methylbutanoyl-ACP → Acyl-carrier + CO2 + 3-oxo3methylhexanoyl-ACP | cytosol | - | RTMO12345 | -
3O3MAR70: 3-oxo-3-methyl-acyl-[acyl-carrier-protein] reductase (iso-C7:0) | NADPH + H+ + 3-oxo3methylhexanoyl-ACP → NADP+ + 3-Hydroxy-3-methylhexanoyl-[acp] | cytosol | - | RTMO12345 | -
3H3MAD70: 3-hydroxy-3-methylacyl-[acyl-carrier-protein] dehydratase (iso-C7:0) | 3-Hydroxy-3-methylhexanoyl-[acp] → H2O + Trans-3-methylhex-2-enoyl-[acyl-carrier protein] | cytosol | - | RTMO12345 | -
E3MAR70x: 3-Methyl-Hexanoyl-[acp]:NAD+ trans-2-oxidoreductase | NADH + H+ + Trans-3-methylhex-2-enoyl-[acyl-carrier protein] → NAD+ + 3-methyl-hexanoyl-ACP(iso-C7:0ACP) | cytosol | - | RTMO12345 | -
3O3MAS90: 3-oxo3methyloctanoyl-[acyl-carrier-protein] synthase (iso-C9:0) | Malonyl-[acyl-carrier + H+ + 3-methyl-hexanoyl-ACP(iso-C7:0ACP) → Acyl-carrier + CO2 + 3-oxo3methyloctanoyl-ACP | cytosol | - | RTMO12345 | -
3O3MAR90: 3-oxo-3-methyl-acyl-[acyl-carrier-protein] reductase (iso-C9:0) | NADPH + H+ + 3-oxo3methyloctanoyl-ACP → NADP+ + 3-Hydroxy-3-methyloctanoyl-[acp] | cytosol | - | RTMO12345 | -
3H3MAD90: 3-hydroxy-3-methylacyl-[acyl-carrier-protein] dehydratase (iso-C9:0) | 3-Hydroxy-3-methyloctanoyl-[acp] → H2O + Trans-3-methyloct-2-enoyl-[acyl-carrier protein] | cytosol | - | RTMO12345 | -
E3MAR90x: 3-Methyl-Octanoyl-[acp]:NAD+ trans-2-oxidoreductase | NADH + H+ + Trans-3-methyloct-2-enoyl-[acyl-carrier protein] → NAD+ + 3-methyl-octanoyl-ACP(iso-C9:0ACP) | cytosol | - | RTMO12345 | -
3O3MAS110: 3-oxo3methyldecanoyl-[acyl-carrier-protein] synthase (iso-C11:0) | Malonyl-[acyl-carrier + H+ + 3-methyl-octanoyl-ACP(iso-C9:0ACP) → Acyl-carrier + CO2 + 3-oxo3methyldecanoyl-ACP | cytosol | - | RTMO12345 | -
3O3MAR110: 3-oxo-3-methyl-acyl-[acyl-carrier-protein] reductase (iso-C11:0) | NADPH + H+ + 3-oxo3methyldecanoyl-ACP → NADP+ + 3-Hydroxy-3-methyldecanoyl-[acp] | cytosol | - | RTMO12345 | -
3H3MAD110: 3-hydroxy-3-methylacyl-[acyl-carrier-protein] dehydratase (iso-C11:0) | 3-Hydroxy-3-methyldecanoyl-[acp] → H2O + Trans-3-methyldec-2-enoyl-[acyl-carrier protein] | cytosol | - | RTMO12345 | -
E3MAR110x: 3-Methyl-Decanoyl-[acp]:NAD+ trans-2-oxidoreductase | NADH + H+ + Trans-3-methyldec-2-enoyl-[acyl-carrier protein] → NAD+ + 3-methyl-decanoyl-ACP(iso-C11:0ACP) | cytosol | - | RTMO12345 | -
3O3MAS130: 3-oxo3methyldodecanoyl-[acyl-carrier-protein] synthase (iso-C13:0) | Malonyl-[acyl-carrier + H+ + 3-methyl-decanoyl-ACP(iso-C11:0ACP) → Acyl-carrier + CO2 + 3-oxo3methyldodecanoyl-ACP | cytosol | - | RTMO12345 | -
3O3MAR130: 3-oxo-3-methyl-acyl-[acyl-carrier-protein] reductase (iso-C13:0) | NADPH + H+ + 3-oxo3methyldodecanoyl-ACP → NADP+ + 3-Hydroxy-3-methyldodecanoyl-[acp] | cytosol | - | RTMO12345 | -
3H3MAD130: 3-hydroxy-3-methylacyl-[acyl-carrier-protein] dehydratase (iso-C13:0) | 3-Hydroxy-3-methyldodecanoyl-[acp] → H2O + Trans-3-methyldodec-2-enoyl-[acyl-carrier protein] | cytosol | - | RTMO12345 | -
E3MAR130x: 3-Methyl-Dodecanoyl-[acp]:NAD+ trans-2-oxidoreductase | NADH + H+ + Trans-3-methyldodec-2-enoyl-[acyl-carrier protein] → NAD+ + 3-methyl-dodecanoyl-ACP(iso-C13:0ACP) | cytosol | - | RTMO12345 | -
3O3MAS150: 3-oxo3methyltetradecanoyl-[acyl-carrier-protein] synthase (iso-C15:0) | Malonyl-[acyl-carrier + H+ + 3-methyl-dodecanoyl-ACP(iso-C13:0ACP) → Acyl-carrier + CO2 + 3-oxo3methyltetradecanoyl-ACP | cytosol | - | RTMO12345 | -
3O3MAR150: 3-oxo-3-methyl-acyl-[acyl-carrier-protein] reductase (iso-C15:0) | NADPH + H+ + 3-oxo3methyltetradecanoyl-ACP → NADP+ + 3-Hydroxy-3-methyltetradecanoyl-[acp] | cytosol | - | RTMO12345 | -
3H3MAD150: 3-hydroxy-3-methylacyl-[acyl-carrier-protein] dehydratase (iso-C15:0) | 3-Hydroxy-3-methyltetradecanoyl-[acp] → H2O + Trans-3-methyltetradec-2-enoyl-[acyl-carrier protein] | cytosol | - | RTMO12345 | -
E3MAR150x: 3-Methyl-Tetradecanoyl-[acp]:NAD+ trans-2-oxidoreductase | NADH + H+ + Trans-3-methyltetradec-2-enoyl-[acyl-carrier protein] → NAD+ + 3-methyl-tetradecanoyl-ACP(iso-C15:0ACP) | cytosol | - | RTMO12345 | -
3O3MAS170: 3-oxo3methylhexadecanoyl-[acyl-carrier-protein] synthase (iso-C17:0) | Malonyl-[acyl-carrier + H+ + 3-methyl-tetradecanoyl-ACP(iso-C15:0ACP) → Acyl-carrier + CO2 + 3-oxo3methylhexadecanoyl-ACP | cytosol | - | RTMO12345 | -
3O3MAR170: 3-oxo-3-methyl-acyl-[acyl-carrier-protein] reductase (iso-C17:0) | NADPH + H+ + 3-oxo3methylhexadecanoyl-ACP → NADP+ + 3-Hydroxy-3-methylhexadecanoyl-[acp] | cytosol | - | RTMO12345 | -
3H3MAD170: 3-hydroxy-3-methylacyl-[acyl-carrier-protein] dehydratase (iso-C17:0) | 3-Hydroxy-3-methylhexadecanoyl-[acp] → H2O + Trans-3-methylhexadec-2-enoyl-[acyl-carrier protein] | cytosol | - | RTMO12345 | -
E3MAR170x: 3-Methyl-Hexadecanoyl-[acp]:NAD+ trans-2-oxidoreductase | NADH + H+ + Trans-3-methylhexadec-2-enoyl-[acyl-carrier protein] → NAD+ + 3-methyl-hexadecanoyl-ACP(iso-C17:0ACP) | cytosol | - | RTMO12345 | -
E3MAR170y: 3-Methyl-Hexadecanoyl-[acp]:NADp+ trans-2-oxidoreductase | NADPH + H+ + Trans-3-methylhexadec-2-enoyl-[acyl-carrier protein] → NADP+ + 3-methyl-hexadecanoyl-ACP(iso-C17:0ACP) | cytosol | - | RTMO12345 | -
E3MAR150y: 3-Methyl-Tetradecanoyl-[acp]:NADp+ trans-2-oxidoreductase | NADPH + H+ + Trans-3-methyltetradec-2-enoyl-[acyl-carrier protein] → NADP+ + 3-methyl-tetradecanoyl-ACP(iso-C15:0ACP) | cytosol | - | RTMO12345 | -
E3MAR130y: 3-Methyl-Dodecanoyl-[acp]:NADp+ trans-2-oxidoreductase | NADPH + H+ + Trans-3-methyldodec-2-enoyl-[acyl-carrier protein] → NADP+ + 3-methyl-dodecanoyl-ACP(iso-C13:0ACP) | cytosol | - | RTMO12345 | -
E3MAR110y: 3-Methyl-Decanoyl-[acp]:NADp+ trans-2-oxidoreductase | NADPH + H+ + Trans-3-methyldec-2-enoyl-[acyl-carrier protein] → NADP+ + 3-methyl-decanoyl-ACP(iso-C11:0ACP) | cytosol | - | RTMO12345 | -
E3MAR90y: 3-Methyl-Octanoyl-[acp]:NADp+ trans-2-oxidoreductase | NADPH + H+ + Trans-3-methyloct-2-enoyl-[acyl-carrier protein] → NADP+ + 3-methyl-octanoyl-ACP(iso-C9:0ACP) | cytosol | - | RTMO12345 | -
E3MAR70y: 3-Methyl-Hexanoyl-[acp]:NADp+ trans-2-oxidoreductase | NADPH + H+ + Trans-3-methylhex-2-enoyl-[acyl-carrier protein] → NADP+ + 3-methyl-hexanoyl-ACP(iso-C7:0ACP) | cytosol | - | RTMO12345 | -
3OMAS60: 3-oxo-2-Methylpentanoyl-[acyl-carrier-protein] synthase (iso-C6:0) | Malonyl-[acyl-carrier + H+ + 2-Methylpropanoyl-ACP → Acyl-carrier + CO2 + 3-oxo-2-methylpentanoyl-ACP | cytosol | - | RTMO12345 | -
3OMAR60: 3-oxo-2-methylacyl-[acyl-carrier-protein] reductase (iso-C6:0) | NADPH + H+ + 3-oxo-2-methylpentanoyl-ACP → NADP+ + 3-Hydroxy-2-methylpentanoyl-[acp] | cytosol | - | RTMO12345 | -
3HMAD60: 3-hydroxy-2-methyl-acyl-[acyl-carrier-protein] dehydratase (iso-C6:0) | 3-Hydroxy-2-methylpentanoyl-[acp] → H2O + Trans-2-methyl-Pent-2-enoyl-[acyl-carrier protein] | cytosol | - | RTMO12345 | -
EMAR60x: 2-methyl-pentanoyl-[acp]:NAD+ trans-2-oxidoreductase | NADH + H+ + Trans-2-methyl-Pent-2-enoyl-[acyl-carrier protein] → NAD+ + 2-methyl-pentanoyl-ACP(iso-C65:0ACP) | cytosol | - | RTMO12345 | -
3OMAS80: 3-oxo-2-methylheptanoyl-[acyl-carrier-protein] synthase (iso-C8:0) | Malonyl-[acyl-carrier + H+ + 2-methyl-pentanoyl-ACP(iso-C65:0ACP) → Acyl-carrier + CO2 + 3-oxo-2-methylheptanoyl-ACP | cytosol | - | RTMO12345 | -
3OMAR80: 3-oxoacyl-[acyl-carrier-protein] reductase (iso-C8:0) | NADPH + H+ + 3-oxo-2-methylheptanoyl-ACP → NADP+ + 3-Hydroxy-2-methyl-heptanoyl-[acp] | cytosol | - | RTMO12345 | -
3HMAD80: 3-hydroxyacyl-[acyl-carrier-protein] dehydratase (iso-C8:0) | 3-Hydroxy-2-methyl-heptanoyl-[acp] → H2O + Trans-2-methyl-Hept-2-enoyl-[acyl-carrier protein] | cytosol | - | RTMO12345 | -
EMAR80x: 2-methyl-heptanoyl-[acp]:NAD+ trans-2-oxidoreductase | NADH + H+ + Trans-2-methyl-Hept-2-enoyl-[acyl-carrier protein] → NAD+ + 2-methyl-heptanoyl-ACP(iso-C8:0ACP) | cytosol | - | RTMO12345 | -
3OMAS100: 3-oxo-2-methyl-nonanoyl-[acyl-carrier-protein] synthase (iso-C10:0) | Malonyl-[acyl-carrier + H+ + 2-methyl-heptanoyl-ACP(iso-C8:0ACP) → Acyl-carrier + CO2 + 3-oxo-2-methyl-nonanoyl-ACP | cytosol | - | RTMO12345 | -
3OMAR100: 3-oxoacyl-[acyl-carrier-protein] reductase (iso-C10:0) | NADPH + H+ + 3-oxo-2-methyl-nonanoyl-ACP → NADP+ + 3-Hydroxy-2-methyl-nonanoyl-[acp] | cytosol | - | RTMO12345 | -
3HMAD100: 3-hydroxyacyl-[acyl-carrier-protein] dehydratase (iso-C10:0) | 3-Hydroxy-2-methyl-nonanoyl-[acp] → H2O + Trans-2-methyl-Non-2-enoyl-[acyl-carrier protein] | cytosol | - | RTMO12345 | -
EMAR100x: 2-methylnonanoyl-[acp]:NAD+ trans-2-oxidoreductase | NADH + H+ + Trans-2-methyl-Non-2-enoyl-[acyl-carrier protein] → NAD+ + 2-methyl-nonanoyl-ACP(iso-C10:0ACP) | cytosol | - | RTMO12345 | -
3OMAS120: 3-oxo-2-methyl-undecanoyl-[acyl-carrier-protein] synthase (iso-C12:0) | Malonyl-[acyl-carrier + H+ + 2-methyl-nonanoyl-ACP(iso-C10:0ACP) → Acyl-carrier + CO2 + 3-oxo-2-methyl-undecanoyl-ACP | cytosol | - | RTMO12345 | -
3OMAR120: 3-oxoacyl-[acyl-carrier-protein] reductase (iso-C12:0) | NADPH + H+ + 3-oxo-2-methyl-undecanoyl-ACP → NADP+ + 3-Hydroxy-2-methyl-undecanoyl-[acp] | cytosol | - | RTMO12345 | -
3HMAD120: 3-hydroxyacyl-[acyl-carrier-protein] dehydratase (iso-C12:0) | 3-Hydroxy-2-methyl-undecanoyl-[acp] → H2O + Trans-2-methyl-Undec-2-enoyl-[acyl-carrier protein] | cytosol | - | RTMO12345 | -
EMAR120x: 2-methyl-Undecanoyl-[acp]:NAD+ trans-2-oxidoreductase | NADH + H+ + Trans-2-methyl-Undec-2-enoyl-[acyl-carrier protein] → NAD+ + 2-Methyl-Undecanoyl-ACP(iso-C12:0ACP) | cytosol | - | RTMO12345 | -
3OMAS140: 3-oxo-2-methyl-tridecanoyl-[acyl-carrier-protein] synthase (iso-C15:0) | Malonyl-[acyl-carrier + H+ + 2-Methyl-Undecanoyl-ACP(iso-C12:0ACP) → Acyl-carrier + CO2 + 3-oxo-2-methyltridecanoyl-ACP | cytosol | - | RTMO12345 | -
3OMAR140: 3-oxoacyl-[acyl-carrier-protein] reductase (iso-C14:0) | NADPH + H+ + 3-oxo-2-methyltridecanoyl-ACP → NADP+ + 3-Hydroxy-2-methyl-tridecanoyl-[acp] | cytosol | - | RTMO12345 | -
3HMAD140: 3-hydroxyacyl-[acyl-carrier-protein] dehydratase (iso-C14:0) | 3-Hydroxy-2-methyl-tridecanoyl-[acp] → H2O + Trans-2-methyl-Tridec-2-enoyl-[acyl-carrier protein] | cytosol | - | RTMO12345 | -
EMAR140x: 2-methyl-Tridecanoyl-[acp]:NAD+ trans-2-oxidoreductase | NADH + H+ + Trans-2-methyl-Tridec-2-enoyl-[acyl-carrier protein] → NAD+ + 2-methyl-Tridecanoyl-ACP(iso-C14:0ACP) | cytosol | - | RTMO12345 | -
3OMAS160: 3-oxo-2-methyl-pentadecanoyl-[acyl-carrier-protein] synthase (iso-C16:0) | Malonyl-[acyl-carrier + H+ + 2-methyl-Tridecanoyl-ACP(iso-C14:0ACP) → Acyl-carrier + CO2 + 3-oxo-2-methyl-pentadecanoyl-ACP | cytosol | - | RTMO12345 | -
3OMAR160: 3-oxoacyl-[acyl-carrier-protein] reductase (iso-C16:0) | NADPH + H+ + 3-oxo-2-methyl-pentadecanoyl-ACP → NADP+ + 3-Hydroxy-2-methyl-pentadecanoyl-[acp] | cytosol | - | RTMO12345 | -
3HMAD160: 3-hydroxy-methyl-acyl-[acyl-carrier-protein] dehydratase (iso-C16:0) | 3-Hydroxy-2-methyl-pentadecanoyl-[acp] → H2O + Trans-2-methyl-Pentadec-2-enoyl-[acyl-carrier protein] | cytosol | - | RTMO12345 | -
EMAR160x: 2-methyl-Pentadecanoyl-[acp]:NAD+ trans-2-oxidoreductase | NADH + H+ + Trans-2-methyl-Pentadec-2-enoyl-[acyl-carrier protein] → NAD+ + 2-Methyl-Pentadecanoyl-ACP(iso-C16:0ACP) | cytosol | - | RTMO12345 | -
EMAR160y: 2-Methyl-Pentadecanoyl-[acp]:NADP+ trans-2-oxidoreductase | NADPH + H+ + Trans-2-methyl-Pentadec-2-enoyl-[acyl-carrier protein] → NADP+ + 2-Methyl-Pentadecanoyl-ACP(iso-C16:0ACP) | cytosol | - | RTMO12345 | -
EMAR140y: 2-Methyl-Tridecanoyl-[acp]:NADP+ trans-2-oxidoreductase | NADPH + H+ + Trans-2-methyl-Tridec-2-enoyl-[acyl-carrier protein] → NADP+ + 2-methyl-Tridecanoyl-ACP(iso-C14:0ACP) | cytosol | - | RTMO12345 | -
EMAR120y: 2-Methyl-Undecanoyl-[acp]:NADP+ trans-2-oxidoreductase | NADPH + H+ + Trans-2-methyl-Undec-2-enoyl-[acyl-carrier protein] → NADP+ + 2-Methyl-Undecanoyl-ACP(iso-C12:0ACP) | cytosol | - | RTMO12345 | -
EMAR100y: 2-methyl-nonanoyl-[acp]:NADP+ trans-2-oxidoreductase | NADPH + H+ + Trans-2-methyl-Non-2-enoyl-[acyl-carrier protein] → NADP+ + 2-methyl-nonanoyl-ACP(iso-C10:0ACP) | cytosol | - | RTMO12345 | -
EMAR80y: 2-methyl-heptanoyl-[acp]:NADP+ trans-2-oxidoreductase | NADPH + H+ + Trans-2-methyl-Hept-2-enoyl-[acyl-carrier protein] → NADP+ + 2-methyl-heptanoyl-ACP(iso-C8:0ACP) | cytosol | - | RTMO12345 | -
EMAR60y: 2-methyl-pentanoyl-[acp]:NADp+ trans-2-oxidoreductase | NADPH + H+ + Trans-2-methyl-Pent-2-enoyl-[acyl-carrier protein] → NADP+ + 2-methyl-pentanoyl-ACP(iso-C65:0ACP) | cytosol | - | RTMO12345 | -
3HAD60: (3R)-3-Hydroxybutanoyl-[acyl-carrier-protein] hydro-lyase | 3-Hydroxyhexanoyl-[acp] → H2O + Trans-Hex-2-enoyl-[acyl-carrier protein] | cytosol | 2.3.1.85, 4.2.1.58, 2.3.1.86, 4.2.1.59, 2.3.1.- | RTMO12345 | -
EAR60y: hexanoyl-[acp]:NAD+ trans-2-oxidoreductase | NADPH + H+ + Trans-Hex-2-enoyl-[acyl-carrier protein] → Hexanoyl-ACP (n-C6:0ACP) + NADP+ | cytosol | 2.3.1.86 | RTMO05955 | -
EAR60x: hexanoyl-[acp]:NAD+ trans-2-oxidoreductase | NADH + H+ + Trans-Hex-2-enoyl-[acyl-carrier protein] → Hexanoyl-ACP (n-C6:0ACP) + NAD+ | cytosol | 2.3.1.- | RTMO06135 | -
3HAD80: (3R)-3-Hydroxybutanoyl-[acyl-carrier-protein] hydro-lyase | (3R)-3-Hydroxyoctanoyl-[acyl-carrier → trans-Oct-2-enoyl-[acp] + H2O | cytosol | 2.3.1.85, 4.2.1.58, 2.3.1.86, 4.2.1.61, 4.2.1.59, 2.3.1.- | RTMO12345 | -
EAR80x: octanoyl-[acp]:NAD+ trans-2-oxidoreductase | trans-Oct-2-enoyl-[acp] + NADH + H+ → Octanoyl-[acp] + NAD+ | cytosol | 1.3.1.9, 2.3.1.- | RTMO12345 | -
EAR80y: Enoyl-[acyl-carrier-protein] reductase (NADPH) (n-C8:0) | trans-Oct-2-enoyl-[acp] + NADPH + H+ → Octanoyl-[acp] + NADP+ | cytosol | 2.3.1.86 | RTMO12345 | -
3HAD100: (3R)-3-Hydroxybutanoyl-[acyl-carrier-protein] hydro-lyase | (3R)-3-Hydroxydecanoyl-[acyl-carrier → trans-Dec-2-enoyl-[acp] + H2O | cytosol | 2.3.1.85, 4.2.1.58, 4.2.1.60, 2.3.1.86, 4.2.1.61, 4.2.1.59, 2.3.1.- | RTMO12345 | -
EAR100x: decanoyl-[acp]:NAD+ trans-2-oxidoreductase | trans-Dec-2-enoyl-[acp] + NADH + H+ → Decanoyl-[acp] + NAD+ | cytosol | 1.3.1.9, 2.3.1.- | RTMO12345 | -
EAR100y: Enoyl-[acyl-carrier-protein] reductase (NADPH) (n-C10:0) | trans-Dec-2-enoyl-[acp] + NADPH + H+ → Decanoyl-[acp] + NADP+ | cytosol | 2.3.1.86 | RTMO12345 | -
3HAD120: (3R)-3-Hydroxybutanoyl-[acyl-carrier-protein] hydro-lyase | (R)-3-Hydroxydodecanoyl-[acp] → trans-Dodec-2-enoyl-[acp] + H2O | cytosol | 2.3.1.85, 4.2.1.58, 4.2.1.60, 2.3.1.86, 4.2.1.61, 4.2.1.59, 2.3.1.- | RTMO12345 | -
EAR120x: dodecanoyl-[acp]:NAD+ trans-2-oxidoreductase | trans-Dodec-2-enoyl-[acp] + NADH + H+ → Dodecanoyl-[acyl-carrier + NAD+ | cytosol | 1.3.1.9, 2.3.1.- | RTMO12345 | -
EAR120y: Enoyl-[acyl-carrier-protein] reductase (NADPH) (n-C12:0) | trans-Dodec-2-enoyl-[acp] + NADPH + H+ → Dodecanoyl-[acyl-carrier + NADP+ | cytosol | 2.3.1.86 | RTMO12345 | -
3HAD140: (3R)-3-Hydroxypalmitoyl-[acyl-carrier-protein] hydro-lyase | (3R)-3-Hydroxytetradecanoyl-[acyl-carrier → trans-Tetradec-2-enoyl-[acp] + H2O | cytosol | 2.3.1.85, 2.3.1.86, 4.2.1.61, 4.2.1.59, 2.3.1.- | RTMO12345 | -
EAR140x: tetradecanoyl-[acp]:NAD+ trans-2-oxidoreductase | trans-Tetradec-2-enoyl-[acp] + NADH + H+ → Tetradecanoyl-[acp] + NAD+ | cytosol | 1.3.1.9, 2.3.1.- | RTMO12345 | -
EAR140y: Enoyl-[acyl-carrier-protein] reductase (NADPH) (n-C14:0) | trans-Tetradec-2-enoyl-[acp] + NADPH + H+ → Tetradecanoyl-[acp] + NADP+ | cytosol | 2.3.1.86 | RTMO12345 | -
3HAD160: (3R)-3-hydroxypalmitoyl-[acyl-carrier-protein] hydro-lyase | (3R)-3-Hydroxypalmitoyl-[acyl-carrier → trans-Hexadec-2-enoyl-[acp] + H2O | cytosol | 2.3.1.85, 2.3.1.86, 4.2.1.61, 4.2.1.59, 2.3.1.- | RTMO12345 | -
EAR160x: hexadecanoyl-[acp]:NAD+ trans-2-oxidoreductase | trans-Hexadec-2-enoyl-[acp] + NADH + H+ → Hexadecanoyl-[acp] + NAD+ | cytosol | 1.3.1.9, 2.3.1.- | RTMO12345 | -
EAR160y: Enoyl-[acyl-carrier-protein] reductase (NADPH) (n-C16:0) | trans-Hexadec-2-enoyl-[acp] + NADPH + H+ → Hexadecanoyl-[acp] + NADP+ | cytosol | 1.3.1.10 | RTMO12345 | -